Possible Homo sapiens genes, matched automatically to the figure's text: NODAL, SMAD2, SMAD3, NANOG

Caption: Activin/Nodal signaling pathway in human ESC self-renewal. Activin/Nodal treatment results in SMAD2/3-mediated transcriptional activation of Nanog, which promotes pluripotency and, at the same time, antagonizes potential differentiation effects from other unknown downstream targets
Paper: Molecular basis of embryonic stem cell self-renewal: from signaling pathways to pluripotency network. Guanyi Huang, et al. Cell Mol Life Sci. ;72(9):1741-1757. PMC4809369, F6
Pathway figure: Activin/Nodal signaling pathway in human ESC self-renewal
